Candidate Homo sapiens genes, from OCR of the figure and alias matching: TNF, IFNG, SETD2, HIF1A, EPAS1, PIK3R1, PIK3R2, ARHGEF7, CBFA2T2, PPP1R13B, PPP1R12C, IKBKG, CHUK, NFKB1, JAK1, JAK2, JAK3, TYK2, SOAT1, STAT1, STAT2, STAT3, STAT4, STAT6, STAT5A, STAT5B, PIK3CA, PIK3CB, PIK3CD, PIK3CG, PIK3R3, PIK3R4, PIK3R5, PIK3R6, AKT1, AKT2, AKT3, MYC, CD274

Caption: The Hypothesized Role of NF-kappaB Pathway in the Regulation of the Immune Checkpoint Pathway. The downstream signal of receptor activation triggers the translocation of NF-kappaB into the nucleus, which then binds to the promoter region of the PD-L1 gene (). In addition, the changes in the dynamics of the tumor microenvironment such as hypoxia and cell stress with surge of pro-inflammatory cytokines such as TNF-alpha and IFN-gamma can also drive the NF-kappaB pathway to induce the expression of PD-L1 in cancer cells or TILs. While there is an association of HER2 expression with PD-1/PD-L1 pathway, the exact mechanisms that link the two together remain to be elucidated. However, it is likely that PD-L1 expression indicates epithelial-mesenchymal transition (EMT) in cancers to protect mesenchymal cells and stem cells from immune attack. This hypothesized crosslink activity between HER and PD-L1 forms the basis of development of BsAb targeting both HER2 and PD-L1.
Paper: Clinical implication of genetic composition and molecular mechanism on treatment strategies of HER2-positive breast cancers. Christopher Y.C. Chow, et al. Front Oncol. 2022;12:964824. PMC9659858, F2
Pathway figure: Clinical implication of genetic composition and molecular mechanism on treatment strategies of HER2-positive breast cancers
